The Tetra Urea Macrocycle-Anion Transporter (TUM-AT) Family (TC 2.B.87)

Transporter Classification Database family. Class 2: Electrochemical Potential-driven Transporters; subclass 2.B: Nonribosomally synthesized porters.

The Tetra Urea Macrocycle-Anion Transporter (TUM-AT) Family

Gale and co-workers studied the anion transport properties of simple tetraurea macrocycles such as 45 (see figure below; Davis et al. 2020). Compound 45 was found to be a selective HCl co-transporter with a very low EC50 value in POPC LUVs of 0.000067% (compound to lipid molar ratio) approaching that of prodigiosin 46 (which has an EC50 value of 0.000061% under the same conditions). In fact, 45 was found to exclusively function as an HCl co-transporter and was unable to facilitate the uniport of chloride. This was due to the high affinity of the free macrocycle for the phospholipid head group, which prevented the free macrocycle diffusing across the lipid bilayer. Only when binding an anionic guest such as chloride or a deprotonated fatty acid, or when deprotonated (so lowering the affinity of the receptor for anions) could the macrocycle traverse the bilayer resulting in exclusive HCl cotransport under the conditions used in the assay (Wu et al. 2019).

HCl cotransporters: tetraurea macrocycle 45 and the natural product prodigiosin 46.